Type: metabolite, approved drug

Targets:
- Estrogen receptor-α [ESR1] (agonist; pKi 8.5; human; PMID 9048584)
- Estrogen receptor-β [ESR2] (agonist; pKi 7.9; human; PMID 9048584)

Ligand: estrone